MNXR150726: amorpha-4,11-diene 12 monooxygenase

Reaction: (+)-artemisinic alcohol (MNXM10742) + an oxidized flavin (MNXM729100) + H2O (WATER) = (+)-amorpha-4,11-diene (MNXM3912) + a reduced flavin (MNXM728238) + O2 (MNXM735438)
Not balanced or not checked.

The same reaction in each source database:
- MetaCyc RXN-8050 (amorpha-4,11-diene 12 monooxygenase): (+)-amorpha-4,11-diene + dioxygen + a reduced [NADPH-hemoprotein reductase] => artemisinic alcohol + an oxidized [NADPH-hemoprotein reductase] + H2O
